Relations of Homo sapiens 10-hydroperoxy-h4-neuroprostane in Recon X, through Pathway Commons
Pathway Commons derived these pairs by rule from the database's reactions. Any PMIDs belong to those reactions, and may not test the pair.

10-hydroperoxy-h4-neuroprostane is produced from dehydroascorbide(1-) [PMID 10694406, 12088281]; docosahexaenoate [PMID 10694406, 12088281].
10-hydroperoxy-h4-neuroprostane is used to produce dehydroascorbide(1-) [PMID 10694406, 12088281].
10-hydroperoxy-h4-neuroprostane reacts with L-ascorbate [PMID 10694406, 12088281].